Automatic matches of the figure's words to Homo sapiens gene names (unchecked): GNAI1, GNAI3, GNAT1, GNAT2, GNAZ, GNAT3, GNAI2, GNAO1, CAMP

Caption: Side effects of opioid receptor agonists mediated by β-arrestin signaling pathway.
Paper: Mechanism and Management of Fentanyl-Induced Cough. Rong Chen, et al. Front Pharmacol. 2020;11:584177. PMC7723435, F1
Pathway figure: Side effects of opioid receptor agonists mediated by Beta-arrestin signaling pathway
